superpathway of dTDP-glucose-derived O-antigen building blocks biosynthesis

Source: MetaCyc pathway diagram

Processes:
1. H+ + α-D-glucopyranose 1-phosphate + dTTP <=> diphosphate + dTDP-α-D-glucose
   catalysed by: glucose-1-phosphate thymidylyltransferase; JadQ; MtmD; GerD; RffH; RfbA; RmlA; DnmL; MegL; Gtt; RfbA (needs or is activated by Mg2+) (inhibited by UDP-D-glucose, diphosphate, dTDP-α-D-glucose, dTDP-β-L-rhamnose); OleS; NovV
2. dTDP-α-D-glucose => dTDP-4-dehydro-6-deoxy-α-D-glucopyranose + H2O
   catalysed by: NovT; MtmE; RavE; dTDP-glucose 4,6-dehydratase; MegM; Gdh (needs or is activated by NAD+) (inhibited by dTTP, dTDP); DnmM; Gdh (needs or is activated by NAD+); RmlB; RffG; RfbB (needs or is activated by NAD+) (inhibited by TDP-6-deoxy-D-glucose, R'C(R)SH); OleE; dTDP-glucose-4,6-dehydratase; GerE; JadT; DesIV
3. dTDP-4-amino-4,6-dideoxy-α-D-galactose + 2-oxoglutarate => glu + dTDP-4-dehydro-6-deoxy-α-D-glucopyranose
4. dTDP-4-dehydro-6-deoxy-α-D-glucopyranose => dTDP-3-dehydro-6-deoxy-α-D-galactopyranose
   catalysed by: FdtD; FdtA; dTDP-6-deoxy-3,4-keto-hexulose isomerase
5. dTDP-3-dehydro-6-deoxy-α-D-galactopyranose + glu <=> 2-oxoglutarate + dTDP-3-amino-3,6-dideoxy-α-D-galactopyranose
   catalysed by: FdtB; dTDP-3-amino-3,6-dideoxy-α-D-galactopyranose transaminase
6. 2-oxoglutarate + dTDP-viosamine <=> glu + dTDP-4-dehydro-6-deoxy-α-D-glucopyranose
   catalysed by: DesI; VioA (needs or is activated by PLP) (inhibited by Co2+); SACE_0716
7. dTDP-4-dehydro-6-deoxy-α-D-glucopyranose => dTDP-3-dehydro-6-deoxy-α-D-glucopyranose
   catalysed by: QdtA; TDP-4-oxo-6-deoxy-α-D-glucose-3,4-oxoisomerase
8. glu + dTDP-3-dehydro-6-deoxy-α-D-glucopyranose <=> 2-oxoglutarate + dTDP-3-amino-3,6-dideoxy-α-D-glucopyranose
   catalysed by: QdtB; TylB
9. dTDP-3-amino-3,6-dideoxy-α-D-glucopyranose + acetyl-CoA => dTDP-3-acetamido-3,6-dideoxy-α-D-glucopyranose + coenzyme A + H+
   catalysed by: QdtC
10. NAD(P)H + dTDP-4-dehydro-6-deoxy-α-D-glucopyranose + H+ => NAD(P)+ + dTDP-α-D-fucopyranose
11. NADPH + dTDP-4-dehydro-6-deoxy-α-D-glucopyranose + H+ => NADP+ + dTDP-α-D-fucopyranose
   catalysed by: Fcd
12. dTDP-α-D-fucopyranose <=> dTDP-D-β-fucofuranose
   catalysed by: dTDP-fucopyranose mutase
13. dTDP-4-dehydro-6-deoxy-α-D-glucopyranose => dTDP-4-dehydro-β-L-rhamnose
   catalysed by: RfbC; NovW; dTDP-4-dehydro-6-deoxy-glucose-3,5-epimerase; Epi; DnmU
14. NADP+ + dTDP-β-L-rhamnose => H+ + dTDP-4-dehydro-β-L-rhamnose + NADPH
   catalysed by: dTDP-4-dehydrorhamnose reductase; Kre; RfbD
15. dTDP-4-dehydro-β-L-rhamnose + H+ + NADH => NAD+ + dTDP-L-pneumose
   catalysed by: Tll
16. acetyl-CoA + dTDP-3-amino-3,6-dideoxy-α-D-galactopyranose => coenzyme A + dTDP-3-acetamido-α-D-fucose + H+
   catalysed by: FdtC; FdtD
17. acetyl-CoA + dTDP-4-amino-4,6-dideoxy-α-D-galactose => H+ + coenzyme A + dTDP-4-acetamido-4,6-dideoxy-α-D-galactose
   catalysed by: RffC
18. acetyl-CoA + dTDP-viosamine => coenzyme A + H+ + dTDP-N-acetylviosamine
   catalysed by: VioB (inhibited by Fe2+)

Identifier: PWY-7317
